Reaction catalysed:
- Random hydrolysis of (1->4)-beta-D-mannosidic linkages in mannans, galactomannans and glucomannans

Swiss-Prot proteins (63 in 28 organisms):
- Arabidopsis thaliana (Mouse-ear cress): MAN1 (Q9FZ29), MAN2 (Q7Y223), MAN3 (Q9SG94), MAN4 (Q9SG95), MAN5 (Q9M0H6), MAN6 (Q9LZV3), MAN7 (Q9FJZ3), MANP (Q9LW44)
- Aspergillus aculeatus: manA (Q00012)
- Aspergillus clavatus (strain ATCC 1007 / CBS 513.65 / DSM 816 / NCTC 3887 / NRRL 1 / QM 1276 / 107): manA (A1CGC6), manF (A1C8U0)
- Aspergillus fischeri (strain ATCC 1020 / DSM 3700 / CBS 544.65 / FGSC A1164 / JCM 1740 / NRRL 181 / WB 181) (Neosartorya fischeri): manA (A1D8Y6), manF (A1DBV1)
- Aspergillus flavus (strain ATCC 200026 / FGSC A1120 / IAM 13836 / NRRL 3357 / JCM 12722 / SRRC 167): manA (B8NVK8), manF (B8NIV9)
- Aspergillus fumigatus (strain ATCC MYA-4609 / CBS 101355 / FGSC A1100 / Af293) (Neosartorya fumigata): manF (Q4WBS1)
- Aspergillus fumigatus (strain CBS 144.89 / FGSC A1163 / CEA10) (Neosartorya fumigata): manF (B0Y9E7)
- Aspergillus nidulans (strain FGSC A4 / ATCC 38163 / CBS 112.46 / NRRL 194 / M139) (Emericella nidulans): manA (Q5B7X2), manB (Q5B833), manC (Q5AZ53), manD (Q5AVP1), manE (Q5AWB7), manF (Q5AR04)
- Aspergillus niger (strain ATCC MYA-4892 / CBS 513.88 / FGSC A1513): man26A (A2R6F5), manA (A2QKT4)
- Aspergillus oryzae (strain ATCC 42149 / RIB 40) (Yellow koji mold): manA (Q2TXJ2), manF (Q2U2I3)
- Aspergillus terreus (strain NIH 2624 / FGSC A1156): manA-1 (Q0CCD0), manA-2 (Q0CUG5), manC (Q0C8J3)
- Bacillus subtilis: P55278
- Bacillus subtilis (strain 168): gmuG (O05512)
- Bifidobacterium adolescentis (strain ATCC 15703 / DSM 20083 / NCTC 11814 / E194a): BAD_1030 (A1A278)
- Caldalkalibacillus mannanilyticus (strain DSM 16130 / CIP 109019 / JCM 10596 / AM-001) (Bacillus mannanilyticus): P16699
- Caldicellulosiruptor saccharolyticus (Caldocellum saccharolyticum): manA (P22533)
- Cellvibrio japonicus (strain Ueda107) (Pseudomonas fluorescens subsp. cellulosa): man5A (B3PF24), manA (P49424)
- Cryptopygus antarcticus (Antarctic springtail): B4XC07
- Drechslerella dactyloides (Nematode-trapping fungus) (Arthrobotrys dactyloides): Dda_0210 (A0AAD6NMH5), Dda_5701 (A0AAD6IYT8)
- Mytilus edulis (Blue mussel): Q8WPJ2
- Oryza sativa subsp. japonica (Rice): MAN1 (Q0JKM9), MAN2 (Q0JJD4), MAN3 (Q0DM48), MAN4 (Q10B67), MAN5 (Q5W6G0), MAN6 (Q0DCM5), MAN7 (Q2RBB1), MAN8 (Q0IQJ7), MAN9 (Q6Z310)
- Piromyces sp: MANA (P55296), MANB (P55297), MANC (P55298)
- Podospora anserina (strain S / ATCC MYA-4624 / DSM 980 / FGSC 10383) (Pleurage anserina): Pa_6_490 (B2B3C0)
- Rhodothermus marinus (strain ATCC 43812 / DSM 4252 / R-10) (Rhodothermus obamensis): manA (P49425)
- Salipaludibacillus agaradhaerens (Bacillus agaradhaerens): G1K3N4
- Solanum lycopersicum (Tomato) (Lycopersicon esculentum): MAN1 (O48540), MAN2 (Q9FZ03), MAN3 (Q9FUQ6), MAN4 (Q8L5J1), MAN5 (Q6YM50)
- Streptomyces lividans: manA (P51529)
- Trichoderma reesei (strain ATCC 56765 / BCRC 32924 / NRRL 11460 / VTT-D-86271 / Rut C-30) (Hypocrea jecorina): man1 (Q99036)

This is EC 3.2.1.78, mannan endo-1,4-beta-mannosidase.
Other names: beta-mannanase; endo-1,4-mannanase
Class: Hydrolases (EC 3.-.-.-) > Glycosylases (EC 3.2.-.-) > Glycosidases, i.e. enzymes hydrolyzing O- and S-glycosyl compounds (EC 3.2.1.-)
